YNL018C (SGD:S000004963)
GO-CAM causal activity model. Organism: Saccharomyces cerevisiae S288C.

Annotated activities:
- YNL018C has no recorded molecular function [no data found: GO_REF:0000015]
Other statements:
- YNL018C (located in prospore membrane) [high throughput direct assay: PMID 24390141]